Reaction: O-[S-(3Z,15Z-tetratriacontadienoylpantetheine)-4'-phosphoryl]-L-serine residue (MNXM11044) + Malonyl-acyl-carrierprotein- (MNXM731940) = O-[S-3-oxo-(5Z,17Z-hexatriacontadienoylpantetheine)-4'-phosphoryl]-L-serine residue (MNXM11047) + CO2 (MNXM13) + Holo-ACP-Synthases (MNXM527166)
Not balanced or not checked.

The same reaction in each source database:
- ModelSEED: Malonyl-acyl-carrierprotein- + a cis,cis-delta3,15-C34:2-[acp] = CO2 + Holo-ACP-Synthases + a cis,cis-delta5,17-3-oxo-C36:2-[acp]

Names: cis,cis-delta5,17-3-oxo-C36:2-[acyl-carrier protein] synthase; RXN1G-202.c; beta-ketoacyl-[acyl-carrier-protein] synthase II
EC numbers: 2.3.1.179 (beta-ketoacyl-[acyl-carrier-protein] synthase II)
Source identifiers: ModelSEED rxn26587
MetaNetX MNXR177813
